Type: complex
Organism: Homo sapiens

Targets:
- [this complex] up-regulates the quantity of phosphatidyl-L-serine (small molecule) by relocalization. PMID 36853333
- [this complex] up-regulates the quantity of phosphatidylinositol 4-phosphate (small molecule) by relocalization. PMID 36853333

Regulator: OSBPL9-OSBPL10 oxysterol-binding protein-related complex
Identifier: SIGNOR-C734
Members: OSBPL10, OSBPL9